Left side:
- a 1-(1-hydroxyalkyl)-sn-glycerol [1-(1-hydroxyalkyl)-sn-glycerol]: CHEBI:73418; formula C4H9O4R, charge 0; SMILES *C(O)OC[C@@H](O)CO
Right side:
- an aldehyde [aldehyde]: CHEBI:17478; formula CHOR, charge 0; SMILES *C=O
- glycerol: CHEBI:17754; formula C3H8O3, charge 0; SMILES OCC(O)CO
Reaction SMILES (left to right): *C(O)OC[C@@H](O)CO>>*C([H])=O.OCC(O)CO
Status: approved, chemically balanced.

Literature: PMID:20643956

These participants make up RHEA:36259: a 1-(1-hydroxyalkyl)-sn-glycerol = an aldehyde + glycerol
Cross-references: KEGG R08372
Comment: Spontaneous reaction.
